2-Butenoate (cpd01223) in ModelSEED biochemistry

formula C4H5O2, charge -1, mass 85.0; SMILES C/C=C/C(=O)[O-]; InChIKey LDHQCZJRKDOVOX-NSCUHMNNSA-M

Synonyms: (2E)-but-2-enoate; (2E)-2-butenoate; (E)-2-butenoate; (E)-crotonate; 2-Butenoic acid; 2-butenoic acid; 3-Methylacrylic acid; 3-methylacrylate

KEGG C01771; MetaCyc CROTONATE; ChEBI 35899

Formed in:
- H2O + N(6)-(2E)-butenoyl-L-lysyl-[protein] <=> 2-Butenoate + L-lysyl-[protein] (rxn56677)
- H2O + Crotonaldehyde + 2 Oxidized-ferredoxins <=> 3 H+ + 2-Butenoate + 2 Reduced-ferredoxins (rxn57969)
- PPi + (crotonyl)adenylate => ATP + H+ + 2-Butenoate (rxn59547)
- H2O + Crotonyl-CoA => CoA + H+ + 2-Butenoate (rxn60558)
Consumed in:
- NADH + H+ + 2-Butenoate => NAD + Butyrate (rxn01237, EC 1.3.1.31)
- Acetyl-CoA + 2-Butenoate <=> Acetate + Crotonyl-CoA (rxn41271, EC 2.8.3.-)
- ATP + 2-Butenoate + ACP <=> PPi + AMP (rxn58319)